Possible Homo sapiens genes, matched automatically to the figure's text: CXCR4, WNT5A, ROR2, CXCL12

Caption: Sketch map of the Wnt5a/Ror2 signaling pathway in bone marrow stromal cells (BMSCs) that derives osteoclast precursor migration and differentiation.
Paper: Wnt5a/Ror2 Mediates Temporomandibular Joint Subchondral Bone Remodeling. T. Yang, et al. J Dent Res. 2015 Jun;94(6):803-812. PMC6728679, Figure 5
Pathway figure: Sketch map of the Wnt5a/Ror2 signaling pathway in bone marrow stromal cells (BMSCs) that derives osteoclast precursor migration and differentiation
